# ORC1
Organism: Homo sapiens

Complexes listed under this subunit:
- chromatin silencing complex: ORC1, NOLC1, SIRT1 [Compleat; PMID 15899856]